Relations of Homo sapiens RIPK2 in Comparative Toxicogenomics Database, through Pathway Commons
Gene-to-gene relations here were derived automatically, often by joining two papers through a shared chemical. They need not mean that one gene acts on the other.

RIPK2 has its expression controlled by CHEK2 [PMID 24865968]; ELAVL1 [PMID 24865968]; IL1B; TNF [PMID 29496522, 30096344].
RIPK2 has its state changed by OGA.
RIPK2 is affected by 17beta-estradiol [PMID 14699072, 19426747]; 2,2',4,4'-Tetrabromodiphenyl ether [PMID 27589474]; 2-methylcholine [PMID 21179406]; 6alpha-methylprednisolone [PMID 19192274]; FR900359 [PMID 37730182]; N(alpha)-methyl-L-tryptophan [PMID 31054353]; S-(1,2-dichlorovinyl)-L-cysteine [PMID 35811015]; Tungsten carbide [PMID 18078969]; Vincristine [PMID 23649840]; all-trans-retinoic acid [PMID 23724009]; aristolochic acid A [PMID 33212167]; azathioprine [PMID 19192274]; benzene [PMID 33064461]; benzo[a]pyrene [PMID 22228805, 26238291]; beta-naphthoflavone [PMID 32858204]; bisphenol A [PMID 20678512, 29275510]; caffeine [PMID 35688186]; calcitriol [PMID 16002434]; capsaicin [PMID 19502594]; cisplatin [PMID 27392435]; cobalt atom [PMID 18078969]; copper(II) sulfate [PMID 19549813]; coumarin [PMID 35688186]; crocidolite asbestos [PMID 24160326]; cyclosporin A [PMID 20106945, 25562108].
RIPK2 is affected by dicrotophos [PMID 28302478]; doxorubicin [PMID 29803840]; enzyme inhibitor [PMID 23301498]; etoposide [PMID 19426747]; gold molecular entity [PMID 30096344]; lamivudine [PMID 15784690]; lead(0) [PMID 28903495]; lipopolysaccharide [PMID 20423518, 24056979, 25890327, 35811015]; metformin [PMID 29309887]; methotrexate [PMID 19192274]; methylisothiazolinone [PMID 31629900]; methylmercury chloride [PMID 28001369]; nickel dichloride [PMID 17312168]; nickel sulfate [PMID 22714537]; ochratoxin A [PMID 29098329]; paclitaxel [PMID 29309887]; paraquat [PMID 18836921]; perfluorononanoic acid [PMID 32588087]; phenobarbital [PMID 19159669]; pirinixic acid [PMID 19693652]; piroxicam [PMID 19192274]; prednisolone [PMID 19192274]; propylparaben [PMID 24481588]; pyrethrins [PMID 35321623]; quercetin [PMID 21632981].
RIPK2 is affected by silver molecular entity [PMID 30096344]; sodium arsenite [PMID 24865968]; sodium aurothiomalate [PMID 19192274]; sulfasalazine [PMID 19693652]; tert-butyl hydroperoxide [PMID 15336504]; troglitazone [PMID 19140230]; tunicamycin [PMID 22378314]; urethane [PMID 28818685]; valproic acid [PMID 21427059, 23179753, 29154799]; zidovudine [PMID 15784690]; zoledronic acid [PMID 24714768].